Caption: The mechanisms of oxidative stress leading to adverse clinical outcomes during COVID-19 infection in patients with type 1 diabetes mellitus. In T1DM, hyperglycemia is a potent mediator of oxidative stress through four different pathways whose accumulative effect is the overproduction of superoxide, which leads to endothelial dysfunction and the subsequent release of pro-inflammatory cytokines. The destroyed endothelial cells release pro-coagulant molecules and express adhesion molecules. Simultaneously, hyperglycemia through the activation of the PKC pathway increases the expression of adhesion molecules, contributing additionally to endothelial dysfunction, and this leads to platelet activation and aggregation. During COVID-19 infection, the binding of SARS-CoV-2 to angiotensin-converting enzyme 2 (ACE2) results in the increased production of reactive oxygen species (ROS), which in turn increases NO formation and leads to cytopathic hypoxia. Hypoxia via the formation of free radicals upregulates the release of pro-inflammatory cytokines, which promotes endothelial derangement and contributes to pro-coagulability. Additionally, the upregulation of pro-inflammatory cytokines, in a vicious cycle, activate macrophages and neutrophils to produce more free radicals. Neutrophils have been recognized as pivotal mediators of severe COVID-19 disease by triggering the production of pro-inflammatory cytokines and maintaining the inflammatory state in the lungs. AGEs: advanced glycation end products; GSH: glutathione; NADPH: nicotinamide adenine dinucleotide phosphate; NF-kB: nuclear factor-kB; NLRP3: NOD-like receptor family pyrin domain-containing 3; NO: nitric oxide; PKC: protein kinase C; ROS: reactive oxygen species.
Paper: Type 1 Diabetes Mellitus in the SARS-CoV-2 Pandemic: Oxidative Stress as a Major Pathophysiological Mechanism Linked to Adverse Clinical Outcomes. Aikaterini Kountouri, et al. Antioxidants (Basel). 2021 May;10(5):752. PMC8151267, F2
Pathway figure: Type 1 Diabetes Mellitus in the SARS-CoV-2 Pandemic: Oxidative Stress as a Major Pathophysiological Mechanism Linked to Adverse Clinical Outcomes
